Pathway figure: Neuroprotective intracellular signaling pathways in the central nervous system involving TRPC6 activation
Paper: Role of Neuronal TRPC6 Channels in Synapse Development, Memory Formation and Animal Behavior. Nikita Zernov, et al. Int J Mol Sci. 2023 Oct;24(20). PMC10607207, F1
Candidate Homo sapiens genes, from OCR of the figure and alias matching: TRPC6, ORAI2, BDNF, STIM2

Caption: Neuroprotective intracellular signaling pathways in the central nervous system involving TRPC6 activation. A detailed description of pathways is given in the 3rd, 4th and 5th sections. Presumably, TRPC6 may impede the extrasynaptic NR2B-containing NMDAR-dependent calcium influx via calcineurin-involving dephosphorylation mechanism (see the dashed lines). On the other hand, activation of synaptic NR2A-containing NMDAR may increase TRPC6 mRNA synthesis through a calcineurin/nuclear factor of activated T-cells-dependent pathway in cortical neurons (see the solid lines). Agonism of synaptic NMDAR has been proposed to underlie the activation of synaptoprotective store-operated calcium entry via TRPC6 in hippocampal silent synapses. TPRC6 is key component of store-operated calcium entry in hippocampal neurons. TRPC6 may be activated directly either by DAG or pharmacological agent such as hyperforin as well as by store-depletion (following IP3R activation). Upon store depletion of ER, the STIM2 detects calcium level reduction and activates Orai2/TRPC6 channels complex. Calcium entry via TRPC6-neuronal SOCE is needed to activate CaMKII, which can phosphorylate AMPAR. This promotes AMPARs trafficking to the post-synaptic membrane, which increases membrane depolarization and enhances NMDAR’s contribution to LTP maintenance. In addition, in neuronal tumor cells TRPC6-induced calcium entry is essential for the biosynthesis of endocannabinoids (2-AG, AEA) that have anti-inflammatory properties. Supposedly, neuroprotective effects are achieved by suppressing NF-κB via activation of the PPARγ. The binding of BDNF to TrkB results in the PLC-dependent activation of TRPC6. Calcium influx through TRPC6 may also activate CREB through three signal cascades: Ras/MEK/ERK, RAS/PI3K/Akt, and CaM/CAMKIV. Neuroprotective effect is achieved via CREB-dependent activation of the BDNF transcription. Moreover, in DGC and GABAergic interneurons TRPC6 may impact on Kv4.3 translocation to the neuronal membrane via ERK-dependent signaling (indicated by a wavy line). Kv4.3 impedes fast-spiking in interneurons, and afterwards increases neuronal excitability in principal neurons. Thus, TRPC6 possibly plays a role in regulation of neuronal excitability. Finally, TRPC6-ERK1/2 neuroprotective signaling pathway has been also reported to protect DGC via facilitation of mitochondrial fission (indicated by a wavy line).
